Reaction: 2 UDP + 2 H(+) + a beta-D-Gal-(1->3)-beta-D-GlcNAc-(1->2)-alpha-D-Man-(1->3)-[beta-D-Gal-(1->3)-beta-D-GlcNAc-(1->2)-alpha-D-Man-(1->6)]-[beta-D-Xyl-(1->2)]-beta-D-Man-(1->4)-beta-D-GlcNAc-(1->4)-[alpha-L-Fuc-(1->3)]-beta-D-GlcNAc-N-Asn-[protein] = 2 UDP-alpha-D-galactose + a beta-D-GlcNAc-(1->2)-alpha-D-Man-(1->3)-[beta-D-GlcNAc-(1->2)-alpha-D-Man-(1->6)]-[beta-D-Xyl-(1->2)]-beta-D-Man-(1->4)-beta-D-GlcNAc-(1->4)-[alpha-L-Fuc-(1->3)]-beta-D-GlcNAc}-N-Asn-[protein]
Mass and charge balanced.
Compounds:
- UDP (MNXM1102128; chebi:58223), C9H11N2O12P2, charge -3, SMILES O=C1C=CN([C@@H]2O[C@H](COP(=O)([O-])OP(=O)([O-])[O-])[C@@H](O)[C@H]2O)C(=O)N1
- H(+) (MNXM1; mnx:PROTON), H, charge 1, SMILES [H+]
- a beta-D-Gal-(1->3)-beta-D-GlcNAc-(1->2)-alpha-D-Man-(1->3)-[beta-D-Gal-(1->3)-beta-D-GlcNAc-(1->2)-alpha-D-Man-(1->6)]-[beta-D-Xyl-(1->2)]-beta-D-Man-(1->4)-beta-D-GlcNAc-(1->4)-[alpha-L-Fuc-(1->3)]-beta-D-GlcNAc-N-Asn-[protein] (MNXM743930; metacycM:Man3-GlcNAc4-Xyl-Fuc-Gal2-Proteins), C77H126N6O55*2, charge 0, SMILES [*]N[C@@H](CC(=O)N[C@@H]1O[C@H](CO)[C@@H](O[C@@H]2O[C@H](CO)[C@@H](O[C@@H]3O[C@H](CO[C@H]4O[C@H](CO)[C@@H](O)[C@H](O)[C@@H]4O[C@H]4O[C@H](CO)[C@@H](O)[C@H](O[C@@H]5O[C@H](CO)[C@H](O)[C@H](O)[C@H]5O)[C@H]4NC(C)=O)[C@@H](O)[C@H](O[C@H]4O[C@H](CO)[C@@H](O)[C@H](O)[C@@H]4O[C@@H]4O[C@H](CO)[C@@H](O)[C@H](O[C@@H]5O[C@H](CO)[C@H](O)[C@H](O)[C@H]5O)[C@H]4NC(C)=O)[C@@H]3O[C@@H]3OC[C@@H](O)[C@H](O)[C@H]3O)[C@H](O)[C@H]2NC(C)=O)[C@H](O[C@@H]2O[C@@H](C)[C@@H](O)[C@@H](O)[C@@H]2O)[C@H]1NC(C)=O)C([*])=O
- UDP-alpha-D-galactose (MNXM1104754; chebi:66914), C15H22N2O17P2, charge -2, SMILES O=C1C=CN([C@@H]2O[C@H](COP(=O)([O-])OP(=O)([O-])O[C@H]3O[C@H](CO)[C@H](O)[C@H](O)[C@H]3O)[C@@H](O)[C@H]2O)C(=O)N1
- a beta-D-GlcNAc-(1->2)-alpha-D-Man-(1->3)-[beta-D-GlcNAc-(1->2)-alpha-D-Man-(1->6)]-[beta-D-Xyl-(1->2)]-beta-D-Man-(1->4)-beta-D-GlcNAc-(1->4)-[alpha-L-Fuc-(1->3)]-beta-D-GlcNAc}-N-Asn-[protein] (MNXM743958; metacycM:N4-N-ACETYL-BETA-D-GLUCOSAMINYL-XF), C65H106N6O45*2, charge 0, SMILES [*]N[C@@H](CC(=O)N[C@@H]1O[C@H](CO)[C@@H](O[C@@H]2O[C@H](CO)[C@@H](O[C@@H]3O[C@H](CO[C@H]4O[C@H](CO)[C@@H](O)[C@H](O)[C@@H]4O[C@H]4O[C@H](CO)[C@@H](O)[C@H](O)[C@H]4NC(C)=O)[C@@H](O)[C@H](O[C@H]4O[C@H](CO)[C@@H](O)[C@H](O)[C@@H]4O[C@@H]4O[C@H](CO)[C@@H](O)[C@H](O)[C@H]4NC(C)=O)[C@@H]3O[C@@H]3OC[C@@H](O)[C@H](O)[C@H]3O)[C@H](O)[C@H]2NC(C)=O)[C@H](O[C@@H]2O[C@@H](C)[C@@H](O)[C@@H](O)[C@@H]2O)[C@H]1NC(C)=O)C([*])=O

The same reaction in each source database:
- MetaCyc: 2 UDP-alpha-D-galactose + a beta-D-GlcNAc-(1->2)-alpha-D-Man-(1->3)-[beta-D-GlcNAc-(1->2)-alpha-D-Man-(1->6)]-[beta-D-Xyl-(1->2)]-beta-D-Man-(1->4)-beta-D-GlcNAc-(1->4)-[alpha-L-Fuc-(1->3)]-beta-D-GlcNAc}-N-Asn-[protein] => a beta-D-Gal-(1->3)-beta-D-GlcNAc-(1->2)-alpha-D-Man-(1->3)-[beta-D-Gal-(1->3)-beta-D-GlcNAc-(1->2)-alpha-D-Man-(1->6)]-[beta-D-Xyl-(1->2)]-beta-D-Man-(1->4)-beta-D-GlcNAc-(1->4)-[alpha-L-Fuc-(1->3)]-beta-D-GlcNAc-N-Asn-[protein] + 2 UDP + 2 H+
- ModelSEED: 2 UDP-D-galactopyranose + N4-N-ACETYL-BETA-D-GLUCOSAMINYL-XF = 2 UDP + Man3-GlcNAc4-Xyl-Fuc-Gal2-Proteins

Names: N-acetyl-beta-D-glucosaminide beta-(1,3)-galactosyltransferase
EC numbers: 2.4.1.86 (N-acetyl-beta-D-glucosaminide beta-(1,3)-galactosyltransferase)
Source identifiers: MetaCyc RXN-19010, ModelSEED rxn44595
MetaNetX MNXR164151
